Pathway: glycerol degradation via glycerol kinase pathway
Organism: Shewanella piezotolerans (strain WP3 / JCM 13877)

Class: Polyol metabolism

Sub-pathway: sn-glycerol 3-phosphate from glycerol
Step 1 of 1: Glycerol kinase, gene glpK (swp_2219), UniProt B8CM45, EC 2.7.1.30
  glycerol + ATP = sn-glycerol 3-phosphate + ADP + H(+) [RHEA:21644]
  Regulation: Inhibited by fructose 1,6-bisphosphate (FBP).
  Function: Key enzyme in the regulation of glycerol uptake and metabolism. Catalyzes the phosphorylation of glycerol to yield sn-glycerol 3-phosphate.
  Evidence for the pathway: by sequence model
